Disease: Centronuclear myopathy
KEGG disease H00700
Category: Nervous system disease; Musculoskeletal disease

Centronuclear myopathy (CNM) is an inherited neuromuscular disorder defined by numerous centrally placed nuclei on muscle biopsy and clinical features of a congenital myopathy. CNM exists in the genetic bases of the three main forms: the X-linked recessive form or myotubular myopathy (CNMX) with severe neonatal phenotype, caused by mutations in the MTM1 gene; the classical autosomal dominant (AD) forms with mild, moderate or severe phenotypes caused by mutations in the DNM2 gene; and an autosomal recessive (AR) form presenting severe and moderate phenotypes caused by mutations in the BIN1 gene. Recently, heterozygous MYF6 mutation is reported to be associated with CNM.

Genes:
(CNMX) MTM1 (myotubularin 1)
(CNM1) DNM2 (dynamin 2)
(CNM2) BIN1 (bridging integrator 1)
(CNM3) MYF6 (myogenic factor 6)
(CNM4) CCDC78 (coiled-coil domain containing 78)
(CNM5) SPEG (striated muscle enriched protein kinase)
(CNM6) MAP3K20 (mitogen-activated protein kinase kinase kinase 20)

Pathways:
Endocytosis (hsa04144)
Phosphatidylinositol signaling system (hsa04070)
Inositol phosphate metabolism (hsa00562)
Synaptic vesicle cycle (hsa04721)

Parent group:
Congenital myopathy

Classification:
Human diseases in ICD-11 classification > 08 Diseases of the nervous system > Diseases of neuromuscular junction or muscle > Primary disorders of muscles > 8C72  Congenital myopathies

Cross-references:
ICD-11: 8C72.01
MeSH: D020914 C563544
OMIM: 310400 160150 255200 614408 614807 615959 617760

References:
Romero NB. Centronuclear myopathies: a widening concept. Neuromuscul Disord 20:223-8 (2010) doi:10.1016/j.nmd.2010.01.014
Jungbluth H et al. Centronuclear (myotubular) myopathy. Orphanet J Rare Dis 3:26 (2008) doi:10.1186/1750-1172-3-26
Laporte J et al. A gene mutated in X-linked myotubular myopathy defines a new putative tyrosine phosphatase family conserved in yeast. Nat Genet 13:175-82 (1996) PMID:8640223 [CNMX]
Bitoun M et al. Mutations in dynamin 2 cause dominant centronuclear myopathy. Nat Genet 37:1207-9 (2005) PMID:16227997 [CNM1]
Nicot AS et al. Mutations in amphiphysin 2 (BIN1) disrupt interaction with dynamin 2 and cause autosomal recessive centronuclear myopathy. Nat Genet 39:1134-9 (2007) PMID:17676042 [CNM2]
Kerst B et al. Heterozygous myogenic factor 6 mutation associated with myopathy and severe course of Becker muscular dystrophy. Neuromuscul Disord 10:572-7 (2000) PMID:11053684 [CNM3]
Majczenko K et al. Dominant mutation of CCDC78 in a unique congenital myopathy with prominent internal nuclei and atypical cores. Am J Hum Genet 91:365-71 (2012) PMID:22818856 [CNM4]
Agrawal PB et al. SPEG interacts with myotubularin, and its deficiency causes centronuclear myopathy with dilated cardiomyopathy. Am J Hum Genet 95:218-26 (2014) PMID:25087613 [CNM5]
Vasli N et al. Recessive mutations in the kinase ZAK cause a congenital myopathy with fibre type disproportion. Brain 140:37-48 (2017) PMID:27816943 [CNM6]
